Organism: Homo sapiens
EC: 1.5.1.34
Copies in the complex: 2

Reactions catalysed
Tetrahydrobiopterin + NADP => Dihydrobiopterin + NADPH

Function
The product of this enzyme, tetrahydrobiopterin (BH-4), is an essential cofactor for phenylalanine, tyrosine, and tryptophan hydroxylases.

Enzyme or complex: Dihydropteridine reductase (QDPR, UniProt P09417)